Kinetic measurements of one enzymatic reaction
Escherichia coli: glutamate---cysteine ligase (EC 6.3.2.2), gshA (P0A6W9), gshA (P0A6X0), gshA (Q8X900). Source: Escherichia coli gamma-Glutamylcysteine Synthetase (PMID 11675389).
  forward direction; cofactor Mn2+; recombinant; pH 8.2, 37 °C; concentration(ATP) 0.01 M, concentration(L-alpha-Aminobutyrate) 0.025 M, Km(L-alpha-Ethyl glutamate) 0.00053 ± 0.00013 M, Vmax 21.94 ± 2.222 mol s^-1 g^-1, concentration(Mn2+) 0.01 M
Escherichia coli: glutamate---cysteine ligase (EC 6.3.2.2), gshA (P0A6X0), gshA (Q8X900), gshA (P0A6W9). Source: Escherichia coli gamma-Glutamylcysteine Synthetase (PMID 11675389).
  forward direction; cofactor Mg2+; recombinant; pH 8.2, 37 °C; concentration(Mg2+) 0.025 M, Km(L-alpha-Ethyl glutamate) 0.0182 ± 0.0049 M, Vmax 126.1 ± 16.39 mol s^-1 g^-1, concentration(ATP) 0.01 M, concentration(L-alpha-Aminobutyrate) 0.025 M

Reaction: ATP + L-alpha-Aminobutyrate + L-alpha-Ethyl glutamate <-> ADP + Phosphate + L-alpha-Ethyl-gamma-glutamyl-L-alpha-aminobutyrate (SABIO-RK)